Spiramycin (cpd11945) in ModelSEED biochemistry

formula C43H76N2O14, charge 2, mass 842.0; SMILES CO[C@@H]1[C@@H](OC2OC(C)C(OC3CC(C)(O)C(O)C(C)O3)C([NH+](C)C)C2O)[C@@H](CC=O)C[C@@H](C)[C@@H](OC2CCC([NH+](C)C)C(C)O2)/C=C/C=C/C[C@@H](C)OC(=O)C[C@H]1O; InChIKey ACTOXUHEUCPTEW-JMRHEKERSA-P

KEGG C01754; MetaCyc CPD-13983

Formed in:
- H2O [inside] + ATP [inside] + Spiramycin [inside] => ADP [inside] + Phosphate [inside] + H+ [inside] + Spiramycin [outside] (rxn18790, EC 3.6.3.44)